Reaction: beta-L-lyxopyranose [side 1] = beta-L-lyxopyranose [side 2]
Mass and charge balanced. Transport between compartments.
Compounds:
- beta-L-lyxopyranose (MNXM4641; chebi:147210), C5H10O5, charge 0, SMILES O[C@@H]1[C@H](O)[C@@H](O)CO[C@@H]1O

The same reaction in each source database:
- BiGG: L-Lyxose [model boundary] = L-Lyxose [extracellular]
- BiGG: L-Lyxose [cytosol] = L-Lyxose [extracellular]
- BiGG: L-Lyxose [periplasm] = L-Lyxose [extracellular]
- ModelSEED: L-Lyxose [inside] = L-Lyxose [outside]
- ModelSEED: beta-L-lyxopyranose [outside] = beta-L-lyxopyranose [inside]

Names: L-Lyxose exchange; L-Lyxose transport (transport mechanism unknown - evidence from biolog data); L-Lyxose transport via diffusion (extracellular to periplasm); L-Lyxose transport via diffusion; LYXtex; TRANS-RXNAVI-26433.ce.brachyexp.L-LYXOSE_L-LYXOSE

Source identifiers: BiGG EX_lyx__L_e, BiGG LYX_L_Et, BiGG LYXtex, ModelSEED rxn08859, ModelSEED rxn29475
MetaNetX MNXR101272
